Published model iRS1563: rubber biosynthesis
Organism: Zea mays
1 reaction and 1 gene.
The model file names no subsystems; reactions are grouped by the subsystem or pathway that their identifiers have in BiGG, VMH, KEGG or MetaCyc, so a group may be only a fragment of its pathway.

reaction | equation | compartment | EC | gene rule | PMID
Farnesyl diphosphate:Isopentenyl diphosphate farnesyl transferase | Isopentenyl diphosphate + trans,trans-Farnesyl diphosphate <=> Diphosphate + trans,trans,cis-Geranylgeranyl diphosphate | cytoplasm | - | GRMZM2G042269 | -